Targets of immunotherapy in triple-negative breast cancer (TNBC)
Divide and Conquer—Targeted Therapy for Triple-Negative Breast Cancer. Milica Nedeljković, et al. Int J Mol Sci. 2025 Feb;26(4). PMC11855393, F5

Targets of immunotherapy in triple-negative breast cancer (TNBC). Inhibitors are shown in red. TNBC cells express PD-L1, which interacts with PD-1 receptors on T cells, thereby inhibiting the cytotoxic activity of T cells. The administration of PD-1 or PD-L1 inhibitors disrupts this interaction, allowing T cells to effectively eliminate TNBC cells. Pembrolizumab, nivolumab and spartalizumab are monoclonal antibodies that bind and block PD-1 receptors. Atezolizumab, durvalumab and avelumab are humanized IgG1 monoclonal antibodies that target PD-L1. Bintrafusp alfa is a bifunctional fusion protein composed of the extracellular domain of TGF-β receptor II linked to a human IgG1 monoclonal antibody blocking PD-L1. GEN1046 is a IgG1 bispecific antibody targeting PD-L1 and 4-1BB. KN046 is a bispecific antibody targeting PD-L1 and CTLA-4. CA-170 is a small-molecule inhibitor of PD-L1 and VISTA. Tumor cells produce CD80 and CD86, which engage with CTLA-4 on T cells, resulting in the suppression of T cell-mediated tumor destruction. The use of a CTLA-4 inhibitor can block this interaction, thereby enabling T cells to effectively kill the TNBC cells. Tremelimumab and ipilimumab are monoclonal antibodies that block CTLA-4. HCAb 4003-1 is a human heavy chain-only antibody against CTLA-4. LAG-3 is expressed on T cell membrane and binds to MHC-II on TNBC cells. The interaction with MHC-II obstructs the binding of CD4 and the T-cell receptor and leads to a reduction in T-cell activation. Six LAG-3 antibodies are currently being investigated: five monoclonal antibodies (LAG525, REGN3767, BI 754111, tebotelimab, and FS118) and one LAG-3-Ig fusion protein—IMP321. TIGIT is expressed in T cells and natural killer cells. The presence of CD155 at high levels on tumor cells enables its binding to TIGIT, which in turn induces both direct and indirect downregulation of T-cell responses. Tiragolumab is a human monoclonal antibody targeting TIGIT, demonstrating a synergistic effect when combined with anti-PD-1/PD-L1 therapies. TNBC cells express Galectin 9, which interacts with TIM-3 receptors on T cells, thereby downregulating the activity of T cells. MBG453 is a monoclonal antibody targeting TIM-3. B7-H3 is significantly upregulated in tumor cells as well as in activated immune cells that infiltrate tumors, playing a crucial role in the TNBC evasion of immune response. The receptors for B7-H3 remain unclear. MGA271 (enoblituzumab) is a monoclonal antibody that targets B7-H3. VISTA exhibits dual immunosuppressive functions, acting both as a ligand found on tumor cells and as a receptor expressed on T cells. At present, clinical trials are examining two anti-VISTA antagonistic antibodies (JNJ-61610588, CI-8993) and a small-molecule inhibitor CA-170. PARP enzymes play a crucial role in the repair mechanisms of single-strand breaks in DNA. Inhibition of PARP leads to the formation of double-strand breaks. The accumulation of double-strand breaks triggers apoptotic pathways in the affected cell. This process of immunogenic cell death enhances the release of tumor antigens and promotes localized inflammation. Abbreviations: programmed cell death protein 1 (PD-1); programmed cell death ligand 1 (PD-L1); cytotoxic T lymphocyte antigen (CTLA)-4; lymphocyte activation gene-3 (LAG-3); T cell immunoglobulin and mucin domain-containing protein 3 (TIM-3); T cell immunoreceptor with immunoglobulin and ITIM domain (TIGIT); major histocompatibility complex II (MHCII); V-domain Ig suppressor of T cell activation (VISTA); poly (ADP-ribose) polymerases (PARP); transforming growth factor beta (TGF-β); V-Set and immunoglobulin domain containing 3 (VSIG-3)

Candidate Homo sapiens genes, from OCR of the figure and alias matching: TIGIT, LAG3, CD86, CD80
